Organism: Homo sapiens
Source: miRTarBase
Content: experimentally tested microRNA to target interactions; genes are those of the organism named

Weak evidence from HITS-CLIP, PMID 23824327 (2):
COL8A1 ICAM1

Weak evidence from PAR-CLIP, PMID 20371350 (2):
CACNA1B, LRFN1

Weak evidence from PAR-CLIP, PMID 22012620 (1):
CASP16P

Weak evidence from PAR-CLIP, PMID 23446348 (1):
- ALYREF (Aly/REF export factor)

Weak evidence from PAR-CLIP, PMID 23592263 (1):
TRPV2

Weak evidence from PAR-CLIP, PMID 26701625 (3):
TPPP IER2 SKI

microRNA: hsa-miR-3186-3p
